Organism: Yersinia pseudotuberculosis serotype IB (strain PB1/+)

Sub-pathway: glycine from L-serine
Step 1 of 1: Serine hydroxymethyltransferase, gene glyA (YPTS_2978), UniProt B2K9S8, EC 2.1.2.1
  (6R)-5,10-methylene-5,6,7,8-tetrahydrofolate + glycine + H2O = (6S)-5,6,7,8-tetrahydrofolate + L-serine [RHEA:15481]
  Cofactors: pyridoxal 5'-phosphate
  Location: Cytoplasm
  Function: Catalyzes the reversible interconversion of serine and glycine with tetrahydrofolate (THF) serving as the one-carbon carrier. This reaction serves as the major source of one-carbon groups required for the biosynthesis of purines, thymidylate, methionine, and other important biomolecules. Also exhibits THF-independent aldolase activity toward beta-hydroxyamino acids, producing glycine and aldehydes, via a retro-aldol mechanism.
  Evidence for the pathway: by sequence model

Pathway: glycine biosynthesis (amino-acid biosynthesis) in Yersinia pseudotuberculosis serotype IB (strain PB1/+).
